polyadenylation of mrna
Signed pathway graph from BioCarta. Organism: Homo sapiens.
Genes (1): PABPN1

- CPSF/PAP/polyadenylated mRNA activates or gives rise to (+) polyadenylated mRNA; CPSF/PAP
- CPSF/PAP/polyadenylated mRNA promotes (+) mRNA polyadenylation (process)
- CPSF/PAP activates or gives rise to (+) CPSF/PAP/pre-mRNA
- polyadenylated mRNA activates or gives rise to (+) polyadenylated mRNA
- polyadenylated mRNA promotes (+) translational initiation (process)
- ADP promotes (+) mRNA polyadenylation (process)
- ATP promotes (+) mRNA polyadenylation (process)
- CstF activates or gives rise to (+) CPSF/PAP/mRNA
- PABPN1 promotes (+) mRNA polyadenylation (process)
- pre-mRNA activates or gives rise to (+) CPSF/PAP/pre-mRNA
- CPSF/PAP/pre-mRNA activates or gives rise to (+) CPSF/PAP/mRNA
- CPSF/PAP/mRNA promotes (+) mRNA polyadenylation (process)